Pathway figure: New molecularly targeted therapies for lung cancer
Paper: New molecularly targeted therapies for lung cancer. Sophie Sun, et al. J Clin Invest. 2007 Oct 1;117(10):2740-2750. PMC1994616, F1
Text mining of the figure suggests these Homo sapiens genes: EGF, EGFR, HRAS, BRAF, PDK1, PTEN

Caption: Several of the signaling and cell physiology pathways that are abnormal in lung cancer are depicted schematically along with drugs targeting components of these abnormal pathways. These drugs specifically target important molecules and pathways involved in lung cancer cell proliferation, inhibition of apoptosis, angiogenesis, and invasion and are currently in clinical trials for lung cancer. These include agents specifically inhibiting components of EGFR and other family members (such as ERBB2/Her2) and/or VEGFR pathways (with monoclonal antibodies and receptor TKIs or with inhibitors of key downstream pathway mediators such as the RAS/RAF/MEK or PI3K/Akt/mTOR pathway). Other agents in development include tumor suppressor gene (TSG) therapies, inhibitors of antiapoptotic proteins such as Bcl-2, HDAC inhibitors targeting the multiple epigenetic changes found in lung cancer, and proteasome (Pr) inhibitors. PDK1, pyruvate dehydrogenase kinase isozyme 1; PTEN, phosphatase and tensin homolog.
